ferric oxide
Mus musculus, Comparative Toxicogenomics Database, MeSH C000499

Ferric oxide analog results in increased expression of mRNA:
- Aatk, Acss2, Adm, Adora2b, Ahnak2, Aig1, Arhgap24, Atosa, Bdh2, Bhlhe40, Castor1, Ccdc85b, Cd274, Clk4, Csnk1e, Cxcr4, Ddit3, Dusp4, Eno2, Epn2, Fblim1, Gadd45b, Gja1, H2bc21, H3c7, Hbegf, Hebp1, Hilpda, Hsd3b7, Hyal1, Lima1, Lims2, Naa80, Ndrg1, Per2, Phlda1, Plekhf1, Plk2, Plk3, Plpbp, Prr18, Rab15, Rcan1, Rusc2, Selenbp2, Slc11a1, Tbc1d2, Tgm2, Trp53inp1, Yipf7 (PMID 25086211)
- Adgre1, Ahrr, Anln, B3galnt1, Bcl2l11, Cd83, Egr2, Fos, Gpr183, Gpr84, Hmox1, Id1, Id3, Mafb, Mat2a, Nedd9, Nt5c2, Rbak, Rcbtb2, Skil, Slamf8, Tbxas1, Tgfbi, Tlr13, Tlr2, Tubb2b, Wdfy3, Zc3h13, Zfp36 (PMID 24525745)
- Myd88, Tlr4, Tnf, Traf6 (PMID 36935073)

Ferric oxide analog results in decreased expression of mRNA:
- Aldh1l2, Anln, Anxa3, Ap5b1, Cd14, Cd74, Clec5a, Cox6a2, Csprs, Cx3cr1, Dgkg, Dusp1, Eef1a1, Egr1, Eif2ak2, Fos, Fus, Fyb1, Gpr84, Gvin1, H2bc11, H2bc14, H3c1, H3c6, Heatr3, Icam2, Ifi47, Il10ra, Il4i1, Irf7, Klf2, Klf4, Lyz2, Mat2a, Mef2c, Npm3, Nrp1, Oas2, Oasl1, Oasl2, Pcdh7, Pes1, Prmt6, Prr33, Samd9l, Slc46a3, Tfrc, Tmem176a, Trem3, Ttpal (PMID 25086211)
- Ankrd12, Ccl4, Cdkn2a, Cep83, Ddit3, Ddit4, Eno2, H2bc7, H2bc9, Hyal1, Lilrb4b, Lst1, Ly6a, Nckap5l, Nupr1, Ppp1r15a, Prf1, Rad50, Rilpl1, Rnu6, Serpinb1a, Spata24, Tatdn2, Tbc1d2, Tpr, Trib3, Zbtb2 (PMID 24525745)

Ferric oxide analog results in increased expression of protein:
- Ccl11, Il13, Il6, Myd88, Tlr2, Tlr4, Tnf, Traf6 (PMID 36935073)
- Atf3, Atg5, Becn1, Map1lc3b, Sod1, Sod2 (PMID 24068039)
- Bcl2, Bcl2l11, Ddit3, Lamp2, Map1lc3a (PMID 25086211)

Ferric oxide results in increased expression of protein:
- Myd88, Srgn, Tlr2, Tlr4, Traf6 (PMID 34982504)
- Bax, Sod2 (PMID 26991130)
- Nox4 (PMID 28077287)
- Tnni3 (PMID 28993115)

Ferric oxide results in decreased expression of protein:
- Bax, Becn1, Canx (PMID 25086211)
- Cat (PMID 28993115)
- Cdh1 (PMID 34982504)
- Hspd1 (PMID 28077287)

Ferric oxide results in increased expression of mRNA:
- Myd88, Nfkb1, Tlr2, Tlr4, Tnf, Traf6 (PMID 34982504)

Ferric oxide analog results in increased phosphorylation of protein:
- Egfr, Mapk1, Mapk3 (PMID 24068039)

Ferric oxide analog results in increased secretion of protein:
- Il1b, Il6 (PMID 24525745)
- Tnf (PMID 24068039)

Ferric oxide results in decreased activity of protein:
- Ache (PMID 28993115)
- Cat (PMID 26991130)

Ferric oxide results in increased cleavage of protein:
- Casp3, Parp1 (PMID 26991130)

Ferric oxide affects the expression of mRNA:
- Msmb, Pate4 (PMID 28077287)

Interactions in context:
- ferric oxide results in increased expression of and results in increased secretion of CCL11 protein (PMID 34982504)
- RAG1 promotes the reaction [ferric oxide analog results in increased expression of CCL11 protein] (PMID 36935073)
- ferric oxide results in increased expression of and results in increased secretion of CCL7 protein (PMID 34982504)
- RAG1 inhibits the reaction [ferric oxide analog results in increased expression of CCL7 protein] (PMID 36935073)
- ferric oxide results in increased expression of and results in increased secretion of CXCL1 protein (PMID 34982504)
- ferric oxide analog results in increased expression of and results in increased phosphorylation of ERN1 protein (PMID 25086211)
- [Magnetite Nanoparticles co-treated with ferric oxide] results in increased expression of H2-EB1 mRNA (PMID 20540983)
- [Magnetite Nanoparticles co-treated with ferric oxide] results in increased expression of H2-T22 mRNA (PMID 20540983)
- [Magnetite Nanoparticles co-treated with ferric oxide] results in increased expression of H2-T23 mRNA (PMID 20540983)
- [Magnetite Nanoparticles co-treated with ferric oxide] results in increased expression of HSPA1A mRNA (PMID 20540983)
- [Magnetite Nanoparticles co-treated with ferric oxide] results in increased expression of HSPA8 mRNA (PMID 20540983)
- RAG1 promotes the reaction [ferric oxide analog results in increased expression of IL13 protein] (PMID 36935073)
- ferric oxide results in increased expression of and results in increased secretion of IL17A protein (PMID 34982504)
- [Magnetite Nanoparticles co-treated with ferric oxide] results in increased expression of IL2 protein (PMID 20540983)
- ferric oxide results in increased expression of and results in increased secretion of IL33 protein (PMID 34982504)
- ferric oxide inhibits the reaction [Ovalbumin results in increased expression of IL4 protein] (PMID 23147377)
- [Magnetite Nanoparticles co-treated with ferric oxide] results in increased expression of IL4 protein (PMID 20540983)
- ferric oxide results in increased expression of and results in increased secretion of IL5 protein (PMID 34982504)
- [Magnetite Nanoparticles co-treated with ferric oxide] results in increased expression of IL5 protein (PMID 20540983)
- [Magnetite Nanoparticles co-treated with ferric oxide] results in increased expression of IL6 protein (PMID 20540983)
- RAG1 promotes the reaction [ferric oxide analog results in increased expression of IL6 protein] (PMID 36935073)
- [Magnetite Nanoparticles co-treated with ferric oxide] results in increased expression of MMP12 mRNA (PMID 20540983)
- [Magnetite Nanoparticles co-treated with ferric oxide] results in increased expression of MMP19 mRNA (PMID 20540983)
- [Magnetite Nanoparticles co-treated with ferric oxide] results in increased expression of MMP2 mRNA (PMID 20540983)
- [Magnetite Nanoparticles co-treated with ferric oxide] results in increased expression of MMP23 mRNA (PMID 20540983)
- oxidized-L-alpha-1-palmitoyl-2-arachidonoyl-sn-glycero-3-phosphorylcholine inhibits the reaction [ferric oxide results in increased expression of MYD88 protein] (PMID 34982504)
- ferric oxide results in decreased expression of and results in increased cleavage of PARP1 protein (PMID 28993115)
- RAG1 promotes the reaction [ferric oxide analog results in increased expression of TNF protein] (PMID 36935073)
- [Magnetite Nanoparticles co-treated with ferric oxide] results in increased expression of SAA3 mRNA (PMID 20540983)
- [Magnetite Nanoparticles co-treated with ferric oxide] results in increased expression of SLPI mRNA (PMID 20540983)
- [Magnetite Nanoparticles co-treated with ferric oxide] results in increased expression of TIMP1 mRNA (PMID 20540983)
- oxidized-L-alpha-1-palmitoyl-2-arachidonoyl-sn-glycero-3-phosphorylcholine inhibits the reaction [ferric oxide results in increased expression of TLR2 protein] (PMID 34982504)
- oxidized-L-alpha-1-palmitoyl-2-arachidonoyl-sn-glycero-3-phosphorylcholine inhibits the reaction [ferric oxide results in increased expression of TLR4 protein] (PMID 34982504)
- ferric oxide results in increased expression of and results in increased secretion of TNF protein (PMID 34982504)
- [Magnetite Nanoparticles co-treated with ferric oxide] results in increased expression of TNF protein (PMID 20540983)
- oxidized-L-alpha-1-palmitoyl-2-arachidonoyl-sn-glycero-3-phosphorylcholine inhibits the reaction [ferric oxide results in increased expression of TNF protein] (PMID 34982504)
- ferric oxide results in increased expression of and results in increased secretion of TSLP protein (PMID 34982504)

Effects on cell and tissue processes:
- ferric oxide analog results in decreased ATP biosynthetic process, in Macrophages, Cell Line (PMID 24068039, 25086211)
- ferric oxide analog results in decreased ATP biosynthetic process, in Pulmonary Alveoli, Macrophages, Cell Line (PMID 24525745)
- ferric oxide analog results in increased autophagic cell death, in Macrophages, Cell Line (PMID 24525745)
- ferric oxide analog results in decreased cell population proliferation, in Macrophages, Cell Line (PMID 24068039, 25086211)
- ferric oxide analog results in decreased cell population proliferation, in Pulmonary Alveoli, Macrophages, Cell Line (PMID 24525745)
- ferric oxide results in decreased drinking behavior (PMID 28077287)
- ferric oxide analog results in increased ferritin complex, in Macrophages, Cell Line (PMID 25086211)
- ferric oxide affects fructose metabolic process, in Seminal Vesicles (PMID 28077287)
- [ferric oxide affects fructose metabolic process] which results in decreased abundance of Fructose, in Seminal Vesicles (PMID 28077287)
- ferric oxide affects glutathione metabolic process, in Seminal Vesicles (PMID 28077287)
- ferric oxide affects glutathione metabolic process, in Prostate (PMID 28077287)
- [ferric oxide affects glutathione metabolic process] which results in decreased abundance of Glutathione, in Seminal Vesicles (PMID 28077287)
- [ferric oxide affects glutathione metabolic process] which results in decreased abundance of Glutathione, in Prostate (PMID 28077287)
- ferric oxide results in increased glutathione peroxidase activity (PMID 26991130)
- ferric oxide results in decreased L-ascorbic acid biosynthetic process (PMID 26991130)
- ferric oxide results in decreased L-ascorbic acid biosynthetic process, in Heart (PMID 28993115)
- ferric oxide affects L-ascorbic acid metabolic process, in Seminal Vesicles (PMID 28077287)
- ferric oxide affects L-ascorbic acid metabolic process, in Prostate (PMID 28077287)
- [ferric oxide affects L-ascorbic acid metabolic process] which results in decreased abundance of Ascorbic Acid, in Seminal Vesicles (PMID 28077287)
- [ferric oxide affects L-ascorbic acid metabolic process] which results in decreased abundance of Ascorbic Acid, in Prostate (PMID 28077287)
- ferric oxide results in increased lipid catabolic process (PMID 26991130)
- ferric oxide results in increased lipid catabolic process, in Heart (PMID 28993115)
- ferric oxide results in increased lipid oxidation, in Seminal Vesicles (PMID 28077287)
- ferric oxide results in increased lipid oxidation, in Prostate (PMID 28077287)
- [ferric oxide results in increased lipid oxidation] which results in increased abundance of Malondialdehyde, in Seminal Vesicles (PMID 28077287)
- [ferric oxide results in increased lipid oxidation] which results in increased abundance of Malondialdehyde, in Prostate (PMID 28077287)
- ferric oxide analog affects mitochondrial calcium ion homeostasis, in Macrophages, Cell Line (PMID 24068039)
- ferric oxide results in decreased mitochondrion organization, in Heart (PMID 28993115)
- ferric oxide results in decreased multicellular organismal iron ion homeostasis, in Serum (PMID 28077287)
- ferric oxide results in decreased multicellular organismal iron ion homeostasis, in Urine (PMID 28077287)
- ferric oxide results in decreased multicellular organismal iron ion homeostasis, in Feces (PMID 28077287)
- ferric oxide results in decreased multicellular organismal iron ion homeostasis, in Seminal Vesicles (PMID 28077287)
- ferric oxide results in decreased multicellular organismal iron ion homeostasis, in Prostate (PMID 28077287)
- [ferric oxide results in decreased multicellular organismal iron ion homeostasis] which results in increased abundance of Ferric Compounds, in Serum (PMID 28077287)
- [ferric oxide results in decreased multicellular organismal iron ion homeostasis] which results in increased abundance of Ferric Compounds, in Urine (PMID 28077287)
- [ferric oxide results in decreased multicellular organismal iron ion homeostasis] which results in increased abundance of Ferric Compounds, in Feces (PMID 28077287)
- [ferric oxide results in decreased multicellular organismal iron ion homeostasis] which results in increased abundance of Ferric Compounds, in Seminal Vesicles (PMID 28077287)
- [ferric oxide results in decreased multicellular organismal iron ion homeostasis] which results in increased abundance of Ferric Compounds, in Prostate (PMID 28077287)
- ferric oxide analog results in increased negative regulation of mitotic cell cycle, in Macrophages, Cell Line (PMID 24068039, 25086211)
- ferric oxide analog results in increased negative regulation of mitotic cell cycle, in Pulmonary Alveoli, Macrophages, Cell Line (PMID 24525745)
- ferric oxide analog results in increased nitric oxide biosynthetic process, in Pulmonary Alveoli, Macrophages, Cell Line (PMID 24525745)
- ferric oxide results in increased nitric oxide biosynthetic process, in Serum (PMID 26991130)
- ferric oxide results in increased nitric oxide biosynthetic process, in Heart (PMID 28993115)
- ferric oxide results in increased positive regulation of cell death, in Seminal Vesicles (PMID 28077287)
- ferric oxide results in increased positive regulation of cell death, in Prostate (PMID 28077287)
- ferric oxide results in decreased positive regulation of eating behavior (PMID 28077287)
- ferric oxide analog results in increased positive regulation of eosinophil extravasation, in Bronchi, Pulmonary Alveoli (PMID 36935073)
- ferric oxide results in increased positive regulation of eosinophil extravasation, in Lung (PMID 34982504)
- ferric oxide results in increased positive regulation of glutathione peroxidase activity, in Seminal Vesicles (PMID 28077287)
- ferric oxide results in increased positive regulation of glutathione peroxidase activity, in Prostate (PMID 28077287)
- ferric oxide results in increased positive regulation of lymphocyte chemotaxis, in Lung (PMID 34982504)
- ferric oxide analog results in increased positive regulation of monocyte extravasation, in Bronchi, Pulmonary Alveoli (PMID 36935073)
- ferric oxide results in increased positive regulation of mucus secretion, in Lung, Epithelium (PMID 34982504)
- ferric oxide results in decreased positive regulation of multicellular organism growth (PMID 28077287)
- ferric oxide analog results in increased positive regulation of neutrophil extravasation, in Bronchi, Pulmonary Alveoli (PMID 36935073)
- ferric oxide results in increased positive regulation of neutrophil extravasation, in Lung (PMID 34982504)
- RAG1 promotes the reaction [ferric oxide analog results in increased positive regulation of neutrophil extravasation], in Bronchi, Pulmonary Alveoli (PMID 36935073)
- ferric oxide results in increased positive regulation of nitric oxide biosynthetic process, in Seminal Vesicles (PMID 28077287)
- ferric oxide results in increased positive regulation of nitric oxide biosynthetic process, in Prostate (PMID 28077287)
- ferric oxide results in increased positive regulation of nitric oxide biosynthetic process, in Serum (PMID 28077287)
- ferric oxide results in decreased positive regulation of organ growth, in Seminal Vesicles (PMID 28077287)
- ferric oxide results in decreased positive regulation of organ growth, in Prostate (PMID 28077287)
- ferric oxide results in increased positive regulation of reactive oxygen species biosynthetic process, in Seminal Vesicles (PMID 28077287)
- ferric oxide results in increased positive regulation of reactive oxygen species biosynthetic process, in Prostate (PMID 28077287)
- ferric oxide results in increased positive regulation of reactive oxygen species biosynthetic process, in Serum (PMID 28077287)
- ferric oxide analog results in increased positive regulation of T cell extravasation, in Bronchi, Pulmonary Alveoli (PMID 36935073)
- ferric oxide affects prostate gland morphogenesis, in Prostate (PMID 28077287)
- ferric oxide results in increased protein oxidation (PMID 26991130)
- ferric oxide results in increased protein oxidation, in Seminal Vesicles (PMID 28077287)
- ferric oxide results in increased protein oxidation, in Prostate (PMID 28077287)
- ferric oxide results in increased protein oxidation, in Heart (PMID 28993115)
- ferric oxide results in increased reactive oxygen species biosynthetic process, in Testis (PMID 26991130)
- ferric oxide results in increased reactive oxygen species biosynthetic process, in Serum (PMID 26991130)
- ferric oxide results in increased reactive oxygen species biosynthetic process, in Heart (PMID 28993115)
- ferric oxide analog results in increased reactive oxygen species metabolic process, in Macrophages, Cell Line (PMID 24068039, 25086211)
- ferric oxide analog results in increased reactive oxygen species metabolic process, in Pulmonary Alveoli, Macrophages, Cell Line (PMID 24525745)
- ferric oxide analog affects regulation of autophagosome size, in Pulmonary Alveoli, Macrophages, Cell Line (PMID 24525745)
- ferric oxide affects regulation of heart rate, in Heart (PMID 28993115)
- ferric oxide affects seminal vesicle morphogenesis, in Seminal Vesicles (PMID 28077287)
- ferric oxide results in increased superoxide dismutase activity (PMID 26991130)
- ferric oxide results in increased testosterone biosynthetic process, in Serum (PMID 26991130)
